tyrosine-ester sulfotransferase
Rhea reaction RHEA:19977

Enzyme classification: EC 2.8.2.9, tyrosine-ester sulfotransferase
Equation: L-tyrosine methyl ester + 3'-phosphoadenylyl sulfate = L-tyrosine methyl ester 4-sulfate + adenosine 3',5'-bisphosphate + H(+)
Participants:
- L-tyrosine methyl ester [methyl L-tyrosinate]: CHEBI:17215; formula C10H13NO3, charge 0; SMILES COC(=O)[C@@H](N)Cc1ccc(O)cc1
- 3'-phosphoadenylyl sulfate [3'-phosphonato-5'-adenylyl sulfate(4−)]: CHEBI:58339; formula C10H11N5O13P2S, charge -4; SMILES Nc1ncnc2c1ncn2[C@@H]1O[C@H](COP(=O)([O-])OS(=O)(=O)[O-])[C@@H](OP(=O)([O-])[O-])[C@H]1O
- L-tyrosine methyl ester 4-sulfate [L-tyrosine methyl ester 4-sulfate(1−)]: CHEBI:58377; formula C10H12NO6S, charge -1; SMILES COC(=O)[C@@H](N)Cc1ccc(OS(=O)(=O)[O-])cc1
- adenosine 3',5'-bisphosphate [adenosine 3',5'-bismonophosphate(4−)]: CHEBI:58343; formula C10H11N5O10P2, charge -4; SMILES Nc1ncnc2c1ncn2[C@@H]1O[C@H](COP(=O)([O-])[O-])[C@@H](OP(=O)([O-])[O-])[C@H]1O
- H(+) [hydron]: CHEBI:15378; formula H, charge 1; SMILES [H+]
Reaction SMILES (left to right): COC(=O)[C@@H](N)CC1=CC=C(O)C=C1.NC1=NC=NC2=C1N=CN2[C@@H]1O[C@H](COP(=O)([O-])OS(=O)(=O)[O-])[C@@H](OP(=O)([O-])[O-])[C@H]1O>>COC(=O)[C@@H](N)CC1=CC=C(OS(=O)(=O)[O-])C=C1.NC1=NC=NC2=C1N=CN2[C@@H]1O[C@H](COP(=O)([O-])[O-])[C@@H](OP(=O)([O-])[O-])[C@H]1O.[H+]
Status: approved, chemically balanced.
Gene Ontology function: GO:0017067 tyrosine-ester sulfotransferase activity
Cross-references: MetaCyc TYROSINE-ESTER-SULFOTRANSFERASE-RXN; KEGG R04213

Literature: PMID:5441369, PMID:6945304, PMID:6946725
